Pathway figure: Molecular signal pathway of the proposed cell death crosstalk in B16 cells exposed to plasma induced-ROS
Paper: Cold Atmospheric Plasma Is a Potent Tool to Improve Chemotherapy in Melanoma In Vitro and In Vivo . Mina Alimohammadi, et al. Biomolecules. 2020 Jul;10(7):1011. PMC7407977, F9
Candidate Homo sapiens genes, from OCR of the figure and alias matching: FADD, ATG7, ATG5, BAX

Caption: Schematic model of the molecular signal pathway of the proposed cell death crosstalk in B16 cells exposed to plasma induced-ROS. In short, CAP-induced ROS cause oxidative stress. The excessive intracellular ROS can, in turn, activate the TNF-R1 pathway, which leads to ASK1 activation and downstream stimulation of ERK, JNK, or p38. Phosphorylated JNK activates the pro-apoptotic protein, Bax. Bax translocates to the mitochondria and triggers the release of cytochrome C into the cytosol, leading to the activation of caspase-3/7 and eventually causes apoptotic cell death. Intracellular ROS can also suppress cell growth by inducing DNA double-strand breaks (DSBs) and upregulating p53 antitumor activity. P53 arrests the cell cycle via P21 and increases apoptosis based on the mitochondrial pathway by enhancing PUMA/NOXA/Bax. By contrast, ROS can directly stimulate ERK1/ERK2 and JNK. ERK1/ERK2 can induce LC3. JNK phosphorylates Bcl-2 and releases beclin1 associated with LC3 that is involved in autophagic cell death. Alternatively, JNK can induce c-jun phosphorylation. Phospho-c-jun induces AP-1 production, which in turn increases the expression of many genes such as c-jun, beclin 1, Atg5/7, Bax, and FasL. Beclin 1 and Atg 5/7 stimulate autophagic cell death, and FasL can induce Fas receptor (Fas-R) expression and activate caspase 8, which in turn stimulates Bax-oligomerization.
